Reaction: diphosphate + AMP + Fatty-Acyl-CoA = ATP + a long-chain fatty acid + CoA
Not balanced or not checked.
Compounds:
- diphosphate (MNXM11; chebi:33019), HO7P2, charge -3, SMILES [H]OP(=O)([O-])OP(=O)([O-])[O-]
- AMP (MNXM728294; chebi:456215), C10H12N5O7P, charge -2, SMILES NC1=NC=NC2=C1N=CN2[C@@H]1O[C@H](COP(=O)([O-])[O-])[C@@H](O)[C@H]1O
- Fatty-Acyl-CoA (MNXM729262; seedM:cpd27059), C22H31N7O17P3S*, charge -4, SMILES [*]C(=O)SCCNC(=O)CCNC(=O)[C@H](O)C(C)(C)COP(=O)([O-])OP(=O)([O-])OC[C@H]1O[C@@H](N2C=NC3=C(N)N=CN=C32)[C@H](O)[C@@H]1OP(=O)([O-])[O-]
- ATP (MNXM3; chebi:30616), C10H12N5O13P3, charge -4, SMILES NC1=NC=NC2=C1N=CN2[C@@H]1O[C@H](COP(=O)([O-])OP(=O)([O-])OP(=O)([O-])[O-])[C@@H](O)[C@H]1O
- a long-chain fatty acid (MNXM726854; metacycM:Long-Chain-Fatty-Acids), C13H24O2*, charge -1, SMILES [*]CCCCCCCCCCCCC(=O)[O-]
- CoA (MNXM727276; chebi:57287), C21H32N7O16P3S, charge -4, SMILES CC(C)(COP(=O)([O-])OP(=O)([O-])OC[C@H]1O[C@@H](N2C=NC3=C2N=CN=C3N)[C@H](O)[C@@H]1OP(=O)([O-])[O-])[C@@H](O)C(=O)NCCC(=O)NCCS

The same reaction in each source database:
- ModelSEED: ATP + CoA + Long-Chain-Fatty-Acids = PPi + AMP + H+ + Fatty-Acyl-CoA

Names: acyl-coenzyme A ligase; ACS3; FAA1; LCFA synthetase; RXN-7904.c; acyl coenzyme A synthetase; acyl-CoA ligase; acyl-CoA synthetase; acyl-activating enzyme; arachidonyl-CoA synthetase; fatty acid CoA ligase; fatty acid elongase; fatty acid thiokinase (long chain); fatty acyl-coenzyme A synthetase; lignoceroyl-CoA synthase; long chain fatty acyl-CoA synthetase; long-chain acyl CoA synthetase; long-chain acyl-CoA synthetase I; long-chain acyl-CoA synthetase II; long-chain acyl-coenzyme A synthetase; long-chain fatty acid:CoA ligase (AMP-forming); long-chain fatty acyl coenzyme A synthetase; long-chain-fatty-acid-CoA ligase; oleoyl-CoA synthetase; palmitoyl coenzyme A synthetase; palmitoyl-CoA ligase; palmitoyl-CoA synthase; pristanoyl-CoA synthetase; stearoyl-CoA synthetase; thiokinase; RXN-7904.d; RXN-7904.m; RXN-7904.v; RXN-7904.x; long-chain-fatty-acid--CoA ligase
EC numbers: 6.2.1.3 (long-chain-fatty-acid--CoA ligase)
Source identifiers: ModelSEED rxn24510, ModelSEED rxn24511, ModelSEED rxn24512, ModelSEED rxn24513, ModelSEED rxn24514
MetaNetX MNXR177031
